Data on one enzyme class from the literature (BRENDA)

Kim, Y.; Kitaoka, M.; Hayashi, K.; Kim, C.; Cote, G. Purification and characterization of an intracellular cycloalternan-degrading enzyme from Bacillus sp. NRRL B-21195 (2004), Carbohydr. Res., 339, 1179-1184 .
Organisms: Bacillus sp. (in: Bacteria)
Natural substrates and products: alpha-isomaltosyl-(1->3)-isomaltose + H2O -> 2 isomaltose; cyclobis-(1->6)-alpha-nigerosyl + H2O -> alpha-isomaltosyl-(1->3)-isomaltose; cyclo[(->6)-alpha-D-Glc-(1->3)-alpha-D-Glc-(1->6)-alpha-D-Glc-(->3)-alpha-D-Glc-(1->)] + 2 H2O -> 2 isomaltose (i.e. cyclobis-(->6)-alpha-nigerosyl)
Substrates and products: alpha-isomaltosyl-(1->3)-alpha-D-glucose + H2O -> isomaltose + alpha-D-glucopyranose; cyclo[(->6)-alpha-D-Glc-(1->3)-alpha-D-Glc-(1->6)-alpha-D-Glc-(->3)-alpha-D-Glc-(1->)] + 2 H2O -> 2 isomaltose (i.e. cyclobis-(->6)-alpha-nigerosyl, best substrate); no substrates: maltooligosaccharides or isomaltooligosaccharides. Enzyme requires alpha-isomaltosyl residues connected with (1->4)- or (1->3)-linkages, and prefers (1->4)- over (1->3)-linkages; panose + H2O -> isomaltose + alpha-D-glucopyranose
KM: 1.68 mM for cyclo[(->6)-alpha-D-Glc-(1->3)-alpha-D-Glc-(1->6)-alpha-D-Glc-(->3)-alpha-D-Glc-(1->)] (pH 7.0, 37°C); 8.23 mM for panose (pH 7.0, 37°C)
kcat: 10.8 s-1 for cyclo[(->6)-alpha-D-Glc-(1->3)-alpha-D-Glc-(1->6)-alpha-D-Glc-(->3)-alpha-D-Glc-(1->)] (pH 7.0, 37°C); 14.4 s-1 for panose (pH 7.0, 37°C)
kcat/KM: 1.76 mM-1 s-1 for panose (pH 7.0, 37°C); 6.44 mM-1 s-1 for cyclo[(->6)-alpha-D-Glc-(1->3)-alpha-D-Glc-(1->6)-alpha-D-Glc-(->3)-alpha-D-Glc-(1->)] (pH 7.0, 37°C)
Molecular weight: 120000 Da (gel filtration); 125000 Da (SDS-PAGE)
pH optimum: 7
Temperature optimum: 35 °C
pH stability: 5 (1 h, 4°C, 70% loss of activity); 6-9.2; 9.7 (1 h, 4°C, 37% loss of activity)
Thermal stability: 50 °C (stable up to); 55 °C (30 min, 20% residual activity)

Tagami, T.; Miyano, E.; Sadahiro, J.; Okuyama, M.; Iwasaki, T.; Kimura, A. Two novel glycoside hydrolases responsible for the catabolism of cyclobis-(1->6)-alpha-nigerosyl (2016), J. Biol. Chem., 291, 16438-16447 .
Organisms: Kribbella flavida, Kribbella flavida DSM 17836
Natural substrates and products: cyclobis-(1->6)-alpha-nigerosyl + 2 H2O -> 2 isomaltose [Kribbella flavida, Kribbella flavida DSM 17836]; the enzyme hydrolyzes the alpha-(1->3)-glucosidic linkages of cyclobis-(1->6)-nigerosyl and produces isomaltose via a possible linear tetrasaccharide. It has a strong preference for the alpha-(1->3)-isomaltosyl moiety and effectively hydrolyzes the alpha-(1->3)-glucosidic linkage [Kribbella flavida, Kribbella flavida DSM 17836]
Substrates and products: panose + H2O -> isomaltose + alpha-D-glucopyranose [Kribbella flavida, Kribbella flavida DSM 17836]
KM: 7.63 mM for cyclobis-(1->6)-alpha-nigerosyl (pH 8.0, 35°C) [Kribbella flavida]
kcat: 22.3 s-1 for cyclobis-(1->6)-alpha-nigerosyl (pH 8.0, 35°C) [Kribbella flavida]
kcat/KM: 0.052 mM-1 s-1 for panose (pH 8.0, 35°C) [Kribbella flavida]
pH stability: 6.8-10.7 [Kribbella flavida]
Thermal stability: 41 °C (stable below) [Kribbella flavida]
Cloning: expression in Escherichia coli [Kribbella flavida]

Enzyme: EC 3.2.1.204: 1,3-alpha-isomaltosidase.
MetaCyc pathways: cyclobis-(1rarr6)-alpha-nigerosyl degradation
Kim 2004, Names used: CADE; cycloalternan isomaltosylhydrolase
Tagami 2016, Protein: Kfla_1895 (D2PPM7) (glycoside hydrolase family 31 protein) [Kribbella flavida, Kribbella flavida DSM 17836]
Tagami 2016, Names used: Kfla1895 [Kribbella flavida]